Pyridoxal 5'-phosphate salvage in Burkholderia mallei (strain SAVP1)

Class: Cofactor metabolism

Sub-pathway: pyridoxal 5'-phosphate from pyridoxamine 5'-phosphate
Step 1 of 1: Pyridoxine/pyridoxamine 5'-phosphate oxidase, gene pdxH (BMASAVP1_A0659), UniProt A1V1A2, EC 1.4.3.5
  pyridoxamine 5'-phosphate + O2 + H2O = pyridoxal 5'-phosphate + H2O2 + NH4(+) [RHEA:15817]
  pyridoxine 5'-phosphate + O2 = pyridoxal 5'-phosphate + H2O2 [RHEA:15149]
  Cofactors: FMN
  Evidence for the pathway: by sequence model

Sub-pathway: pyridoxal 5'-phosphate from pyridoxine 5'-phosphate
Step 1 of 1: Pyridoxine/pyridoxamine 5'-phosphate oxidase, gene pdxH (BMASAVP1_A0659), UniProt A1V1A2, EC 1.4.3.5
  pyridoxamine 5'-phosphate + O2 + H2O = pyridoxal 5'-phosphate + H2O2 + NH4(+) [RHEA:15817]
  pyridoxine 5'-phosphate + O2 = pyridoxal 5'-phosphate + H2O2 [RHEA:15149]
  Cofactors: FMN
  Evidence for the pathway: by sequence model
